MNXR100712: Heparan-glucosaminide N-acetyltransferase, lysosomal

Reaction: acetyl-CoA (MNXM1104266) [side 1] + Heparan sulfate, degradation product 19 (MNXM11763) [side 2] = Heparan sulfate, degradation product 20 (MNXM11765) [side 2] + CoA (MNXM727276) [side 1]
Not balanced or not checked. Transport between compartments.
Compounds:
- acetyl-CoA (MNXM1104266; chebi:57288), C23H34N7O17P3S, charge -4, SMILES CC(=O)SCCNC(=O)CCNC(=O)[C@H](O)C(C)(C)COP(=O)([O-])OP(=O)([O-])OC[C@H]1O[C@@H](N2C=NC3=C2N=CN=C3N)[C@H](O)[C@@H]1OP(=O)([O-])[O-]
- Heparan sulfate, degradation product 19 (MNXM11763; biggM:hs_deg19)
- Heparan sulfate, degradation product 20 (MNXM11765; biggM:hs_deg20)
- CoA (MNXM727276; chebi:57287), C21H32N7O16P3S, charge -4, SMILES CC(C)(COP(=O)([O-])OP(=O)([O-])OC[C@H]1O[C@@H](N2C=NC3=C2N=CN=C3N)[C@H](O)[C@@H]1OP(=O)([O-])[O-])[C@@H](O)C(=O)NCCC(=O)NCCS

The same reaction in each source database:
- BiGG HSAT4ly (Heparan-glucosaminide N-acetyltransferase, lysosomal): Coenzyme A [cytosol] + H+ [lysosome] + Heparan sulfate, degradation product 20 [lysosome] = Acetyl-CoA [cytosol] + Heparan sulfate, degradation product 19 [lysosome]
